DUSP9: pathway-derived functional interactions
Reactome functional interaction network. Organism: Homo sapiens.

DUSP9 acts on [catalysis] MAPK1, MAPK3.